anatoxin a
Mus musculus, Comparative Toxicogenomics Database, MeSH C509783

Effects on cell and tissue processes:
- anatoxin a affects vasculature development, in Embryo, Mammalian, Yolk Sac (PMID 16127666)
